H3C2 (Homo sapiens): relations recorded in PhosphoSitePlus

H3C2 has its phosphorylation controlled by AKT1 [PMID 19363025, 20860994, 22158034, 23186163, 24719451, 25553095 and 3 more]; AKT2 [PMID 6281254, 10856237, 10911985, 10949293, 11314006, 11441012 and 188 more]; AURKA [PMID 6281254, 10856237, 10911985, 10949293, 11314006, 11784863 and 165 more]; AURKB [PMID 6281254, 10856237, 10911985, 10949293, 11314006, 11441012 and 191 more]; AURKC [PMID 6281254, 10856237, 10911985, 10949293, 11314006, 11784863 and 165 more]; CDK8 [PMID 6281254, 10856237, 10911985, 10949293, 11314006, 11784863 and 165 more]; CHEK1 [PMID 18066052, 18243098, 19407812, 20860994, 20948546, 21357687 and 11 more]; CHUK [PMID 6281254, 10856237, 10911985, 10949293, 11314006, 11784863 and 165 more]; HASPIN [PMID 15681610, 15846065, 17084365, 17644761, 17938195, 18617507 and 14 more]; IGF1R [PMID 19783980, 21156283, 21253578, 23312004, 25553095, 26175159 and 3 more]; JAK1 [PMID 19783980, 21156283, 21253578, 23312004, 25553095, 26175159 and 3 more]; JAK2 [PMID 19783980, 21156283, 21253578, 23312004, 25553095, 26175159 and 3 more]; MAP3K20 [PMID 11441012, 12082625, 12686604, 15010460, 15681610, 15684425 and 37 more]; PAK1 [PMID 6281254, 10856237, 10911985, 10949293, 11314006, 11784863 and 165 more]; PBK [PMID 6281254, 10856237, 10911985, 10949293, 11314006, 11784863 and 165 more]; PIM1 [PMID 6281254, 10856237, 10911985, 10949293, 11314006, 11784863 and 165 more]; PKM [PMID 18066052, 18243098, 19407812, 20860994, 20948546, 21357687 and 11 more]; PKN1 [PMID 18066052, 18243098, 19407812, 20860994, 20948546, 21357687 and 11 more]; PRKCA [PMID 20190764, 20228790, 25482560, 25553095, 28784805]; PRKCB [PMID 20190764, 20228790, 25482560, 25553095, 28784805]; PRKCD [PMID 19363025, 20860994, 22158034, 23186163, 24719451, 25553095 and 3 more]; PRKCQ [PMID 6281254, 10856237, 10911985, 10949293, 11314006, 11784863 and 165 more]; ROCK1 [PMID 6281254, 10856237, 10911985, 10949293, 11314006, 11441012 and 183 more]; RPS6KA3 [PMID 6281254, 10856237, 10911985, 10949293, 11314006, 11784863 and 165 more]; RPS6KA4 [PMID 11441012, 12082625, 12686604, 15010460, 15681610, 15684425 and 37 more].
H3C2 has its phosphorylation controlled by RPS6KA5 [PMID 6281254, 10856237, 10911985, 10949293, 11314006, 11441012 and 183 more]; TGM2 [PMID 6281254, 10856237, 10911985, 10949293, 11314006, 11441012 and 183 more]; TLK1 [PMID 6281254, 10856237, 10911985, 10949293, 11314006, 11784863 and 165 more]; TRPM6 [PMID 15681610, 15846065, 17084365, 17644761, 17938195, 18617507 and 16 more]; VRK1 [PMID 6281254, 10856237, 10911985, 10949293, 11314006, 11784863 and 173 more].
H3C2 has its state changed by PKN1 [PMID 16079795, 16603238, 18066052, 18243098, 19407812, 20860994 and 13 more].